ZNG1F (Homo sapiens): relations recorded in Comparative Toxicogenomics Database

ZNG1F is affected by N(alpha)-methyl-L-tryptophan [PMID 31054353]; aflatoxin B1 [PMID 27153756]; antimycin A [PMID 33512557]; fenpyroximate [PMID 33512557]; tebufenpyrad [PMID 33512557].